MNXR143289: Phosphatidylinositol synthase (yeast specific)

Reaction: 100 CMP (MNXM1103302) + Phosphatidyl 1D myo inositol (yeast specific) (MNXM2273) = 100 myo-inositol (MNXM1105941) + CDPdiacylglycerol (yeast specific) (MNXM90704)
Not balanced or not checked.
Compounds:
- CMP (MNXM1103302; chebi:60377), C9H12N3O8P, charge -2, SMILES NC1=NC(=O)N([C@@H]2O[C@H](COP(=O)([O-])[O-])[C@@H](O)[C@H]2O)C=C1
- Phosphatidyl 1D myo inositol (yeast specific) (MNXM2273; biggM:ptd1ino_SC)
- myo-inositol (MNXM1105941; chebi:17268), C6H12O6, charge 0, SMILES O[C@H]1[C@H](O)[C@@H](O)[C@H](O)[C@@H](O)[C@H]1O
- CDPdiacylglycerol (yeast specific) (MNXM90704; biggM:cdpdag_SC)

The same reaction in each source database:
- BiGG PINOS_SC (Phosphatidylinositol synthase (yeast specific)): CMP C9H12N3O8P + H+ + 0.01 Phosphatidyl 1D myo inositol  yeast specific C4140H7644O1300P100 = Myo-Inositol + 0.01 CDPdiacylglycerol  yeast specific C4440H7744N300O1500P200
